Type: peptide

Targets:
MAS1 [MAS1] (antagonist, inverse agonist; pIC50 6.8; human; PMID 22003054)
MAS1 [Mas1] (antagonist, inverse agonist; pIC50 6.5; rat; PMID 22003054)

Ligand: AR305352